Type: chemical
Organism: Homo sapiens

Targets:
1. [this chemical] down-regulates FLT4 by chemical inhibition. Other
2. [this chemical] down-regulates KDR by chemical inhibition. Other

Regulator: lenvatinib
Identifier: CHEBI:85994